Organism: Pseudomonas putida (strain ATCC 700007 / DSM 6899 / JCM 31910 / BCRC 17059 / LMG 24140 / F1)

Sub-pathway: AMP from IMP
Step 1 of 2: Adenylosuccinate synthetase, gene purA (Pput_4765), UniProt A5W9S5, EC 6.3.4.4
  IMP + L-aspartate + GTP = N(6)-(1,2-dicarboxyethyl)-AMP + GDP + phosphate + 2 H(+) [RHEA:15753]
  Cofactors: Mg(2+)
  Location: Cytoplasm
  Evidence for the pathway: by sequence model

Pathway: AMP biosynthesis via de novo pathway (purine metabolism) in Pseudomonas putida (strain ATCC 700007 / DSM 6899 / JCM 31910 / BCRC 17059 / LMG 24140 / F1).
